A pathway curated in 1 organisms.

Members:
- Spheroidene monooxygenase (EC 1.14.15.9), 1 protein: spheroidene + 4 reduced [2Fe-2S]-[ferredoxin] + 2 O2 + 4 H(+) = spheroiden-2-one + 4 oxidized [2Fe-2S]-[ferredoxin] + 3 H2O; spirilloxanthin + 4 reduced [2Fe-2S]-[ferredoxin] + 2 O2 + 4 H(+) = 2-oxospirilloxanthin + 4 oxidized [2Fe-2S]-[ferredoxin] + 3 H2O; 2-oxospirilloxanthin + 4 reduced [2Fe-2S]-[ferredoxin] + 2 O2 + 4 H(+) = 2,2'-dioxospirilloxanthin + 4 oxidized [2Fe-2S]-[ferredoxin] + 3 H2O; spheroidene + 2 reduced [2Fe-2S]-[ferredoxin] + O2 + 2 H(+) = 2-hydroxyspheroidene + 2 oxidized [2Fe-2S]-[ferredoxin] + H2O; 2-hydroxyspheroidene + 2 reduced [2Fe-2S]-[ferredoxin] + O2 + 2 H(+) = 2,2-dihydroxyspheroidene + 2 oxidized [2Fe-2S]-[ferredoxin] + H2O; 2,2-dihydroxyspheroidene = spheroiden-2-one + H2O; spirilloxanthin + 2 reduced [2Fe-2S]-[ferredoxin] + O2 + 2 H(+) = 2-hydroxyspirilloxanthin + 2 oxidized [2Fe-2S]-[ferredoxin] + H2O; 2-hydroxyspirilloxanthin + 2 reduced [2Fe-2S]-[ferredoxin] + O2 + 2 H(+) = 2,2-dihydroxyspirilloxanthin + 2 oxidized [2Fe-2S]-[ferredoxin] + H2O; 2,2-dihydroxyspirilloxanthin = 2-oxospirilloxanthin + H2O; 2-oxospirilloxanthin + 2 reduced [2Fe-2S]-[ferredoxin] + O2 + 2 H(+) = 2'-hydroxy-2-oxospirilloxanthin + 2 oxidized [2Fe-2S]-[ferredoxin] + H2O; 2'-hydroxy-2-oxospirilloxanthin + 2 reduced [2Fe-2S]-[ferredoxin] + O2 + 2 H(+) = 2',2'-dihydroxy-2-oxospirilloxanthin + 2 oxidized [2Fe-2S]-[ferredoxin] + H2O; 2',2'-dihydroxy-2-oxospirilloxanthin = 2,2'-dioxospirilloxanthin + H2O

Pathway: spirilloxanthin biosynthesis (carotenoid biosynthesis).
